1-hexadecanoyl-2-(5Z,8Z,11Z,14Z-eicosatetraenoyl)-sn-glycero-3-phosphoethanolamine + H2O = 2-(5Z,8Z,11Z,14Z)-eicosatetraenoyl-sn-glycero-3-phosphoethanolamine + hexadecanoate + H(+)
Rhea reaction RHEA:41348

Left side:
- 1-hexadecanoyl-2-(5Z,8Z,11Z,14Z-eicosatetraenoyl)-sn-glycero-3-phosphoethanolamine [1-hexadecanoyl-2-(5Z,8Z,11Z,14Z-icosatetraenoyl)-sn-glycero-3-phosphoethanolamine zwitterion]: CHEBI:73009; formula C41H74NO8P, charge 0; SMILES CCCCC/C=C\C/C=C\C/C=C\C/C=C\CCCC(=O)O[C@H](COC(=O)CCCCCCCCCCCCCCC)COP(=O)([O-])OCC[NH3+]
- H2O [water]: CHEBI:15377; formula H2O, charge 0; SMILES O
Right side:
- 2-(5Z,8Z,11Z,14Z)-eicosatetraenoyl-sn-glycero-3-phosphoethanolamine [2-arachidonoyl-sn-glycero-3-phosphoethanolamine zwitterion]: CHEBI:76091; formula C25H44NO7P, charge 0; SMILES CCCCC/C=C\C/C=C\C/C=C\C/C=C\CCCC(=O)O[C@H](CO)COP(=O)([O-])OCC[NH3+]
- hexadecanoate: CHEBI:7896; formula C16H31O2, charge -1; SMILES CCCCCCCCCCCCCCCC(=O)[O-]
- H(+) [hydron]: CHEBI:15378; formula H, charge 1; SMILES [H+]
Reaction SMILES (left to right): CCCCC/C=C\C/C=C\C/C=C\C/C=C\CCCC(=O)O[C@H](COC(=O)CCCCCCCCCCCCCCC)COP(=O)([O-])OCC[NH3+].[H]O[H]>>CCCCC/C=C\C/C=C\C/C=C\C/C=C\CCCC(=O)O[C@H](CO)COP(=O)([O-])OCC[NH3+].CCCCCCCCCCCCCCCC(=O)[O-].[H+]
Status: approved, chemically balanced.

Enzymes curated in Swiss-Prot (10 proteins, 5 organisms):
- Homo sapiens (Human): PLAAT3, Phospholipase A and acyltransferase 3 (P53816; physiological direction left-to-right; experimental; PMID:19615464); PLAAT1, Phospholipase A and acyltransferase 1 (Q9HDD0; physiological direction left-to-right; experimental; PMID:21880860); PLAAT2, Phospholipase A and acyltransferase 2 (Q9NWW9; physiological direction left-to-right; experimental; PMID:19615464); PLAAT4, Phospholipase A and acyltransferase 4 (Q9UL19; physiological direction left-to-right; experimental; PMID:19615464)
- Rattus norvegicus (Rat): Plaat1, Phospholipase A and acyltransferase 1 (D2KX21; physiological direction left-to-right; by similarity); Plaat3, Phospholipase A and acyltransferase 3 (P53817; physiological direction left-to-right; experimental; PMID:19047760)
- Danio rerio (Zebrafish) (Brachydanio rerio): plaat1, Phospholipase A and acyltransferase 1 (A0A0R4IY06; physiological direction left-to-right; by similarity)
- Mus musculus (Mouse): Plaat3, Phospholipase A and acyltransferase 3 (Q8R3U1; physiological direction left-to-right; by similarity); Plaat1, Phospholipase A and acyltransferase 1 (Q9QZU4; physiological direction left-to-right; by similarity)
- Pongo abelii (Sumatran orangutan) (Pongo pygmaeus abelii): PLAAT3, Phospholipase A and acyltransferase 3 (Q5R611; physiological direction left-to-right; by similarity)

Literature: PMID:21880860, PMID:19047760, PMID:19615464
